Opium
Homo sapiens, Comparative Toxicogenomics Database, MeSH D009892

Interactions in context:
- ALAD gene SNP affects the susceptibility to [Opium co-treated with Lead] (PMID 30081045)
- [ALAD gene SNP affects the susceptibility to [Opium co-treated with Lead]] which affects the abundance of Lead (PMID 30081045)

Effects on cell and tissue processes:
- [Opium co-treated with Lead] results in decreased creatinine metabolic process, in Blood (PMID 30081045)
- [[Opium co-treated with Lead] results in decreased creatinine metabolic process] which results in increased abundance of Creatinine, in Blood (PMID 30081045)
- [Opium co-treated with Lead] results in decreased erythrocyte homeostasis, in Blood (PMID 30081045)
- [Opium co-treated with Lead] results in increased L-alanine:2-oxoglutarate aminotransferase activity, in Blood (PMID 30081045)
- [Opium co-treated with Lead] results in increased L-aspartate:2-oxoglutarate aminotransferase activity, in Blood (PMID 30081045)
- [Opium co-treated with Lead] results in decreased leukocyte homeostasis, in Blood (PMID 30081045)
- [Opium co-treated with Lead] results in increased lipid oxidation, in Blood (PMID 30081045)
- [[Opium co-treated with Lead] results in increased lipid oxidation] which results in increased abundance of Malondialdehyde, in Blood (PMID 30081045)
- [Opium co-treated with Lead] results in decreased metal ion homeostasis, in Blood (PMID 30081045)
- [[Opium co-treated with Lead] results in decreased metal ion homeostasis] which results in increased abundance of Lead, in Blood (PMID 30081045)
- [Opium co-treated with Lead] results in increased negative regulation of superoxide dismutase activity, in Blood (PMID 30081045)
- [Opium co-treated with Lead] results in increased protein oxidation, in Blood (PMID 30081045)
- Opium affects response to oxidative stress, in Serum (PMID 30081045)
- [Opium co-treated with Lead] results in decreased response to redox state, in Blood (PMID 30081045)
- [[Opium co-treated with Lead] results in decreased response to redox state] which results in decreased abundance of Antioxidants, in Blood (PMID 30081045)
- [Opium co-treated with Lead] results in decreased urate metabolic process, in Blood (PMID 30081045)
- [[Opium co-treated with Lead] results in decreased urate metabolic process] which results in increased abundance of Urea, in Blood (PMID 30081045)
